TPGS1: pathway-derived functional interactions
Reactome functional interaction network. Organism: Homo sapiens.

- TPGS1 is acted on by [expression control] YY1.
- TPGS1 is functionally linked, without direction, to [same complex] LRRC49, NICN1, TPGS2, TTLL1.